Relations of Homo sapiens C6 in Comparative Toxicogenomics Database, through Pathway Commons
This database curates links between chemicals and genes. Its gene-to-gene pairs are inferred by rule, often only because both genes are linked to the same chemical, so the cited papers may not show a direct effect.

C6 has its expression controlled by INS [PMID 28628672].
C6 has its state changed by ATOX1 [PMID 23896426, 32278528]; ATP7A [PMID 11350187, 14985339, 15467011, 15923132, 21336677, 23345593 and 5 more]; ATP7B [PMID 16549536, 23896426, 24368744, 24522273, 32278528]; CA1 [PMID 23720494, 23896426]; CLDN3 [PMID 23053666, 23896426]; CLDN4 [PMID 23053666, 23896426]; EGF [PMID 1502195, 23896426]; HSPA1B [PMID 16513158, 23896426]; IFNA1 [PMID 16005709, 23896426]; IFNA13 [PMID 16005709, 23896426]; IFNG [PMID 19306086, 23896426]; IL1A [PMID 1502195, 9278552, 23896426]; IL1B [PMID 1502195, 23896426]; IL6 [PMID 16513158, 20471814, 21333594, 23896426]; LEP [PMID 10965932, 23896426]; MCOLN1 [PMID 20864526, 23896426]; MIR182 [PMID 22045813, 23896426]; MIR183 [PMID 22045813, 23896426]; MIR96 [PMID 22045813, 23896426]; MTHFR [PMID 23896426, 24583748]; NBDY [PMID 23720494, 23896426]; NGB [PMID 19154338, 23896426]; PPCDC [PMID 23720494, 23896426]; PSEN1 [PMID 21239495, 23896426]; SCO1 [PMID 21563821, 23896426].
C6 has its state changed by SCO2 [PMID 21563821, 23345593, 23896426]; SELENBP1 [PMID 23720494, 23896426]; SLC11A2 [PMID 19306086, 23896426]; SLC30A1 [PMID 18615482, 23896426]; SLC30A2 [PMID 17065149, 17126599, 17349999, 19494234, 19496757, 23896426]; SLC30A3 [PMID 17349999, 23896426]; SLC30A5 [PMID 17234632, 23896426]; SLC30A8 [PMID 16984975, 23896426]; SLC31A1 [PMID 23896426, 25594011, 32278528]; SLC31A2 [PMID 23896426, 24522273]; SLC39A1 [PMID 11301334, 12888280, 14525987, 15322118, 17126599, 23896426 and 1 more]; SLC39A4 [PMID 12801924, 14709598, 15322118, 17126599, 17202136, 23896426]; SLC39A6 [PMID 12839489, 17126599, 18272141, 23896426]; SLC39A8 [PMID 18390834, 23896426]; SLC8A1 [PMID 10329968, 23896426]; SMIM1 [PMID 23720494, 23896426]; TNF [PMID 7532385, 16513158, 19306086, 23896426]; TRPM7 [PMID 23896426, 30770447]; TRPV5 [PMID 23896426, 23968883]; TRPV6 [PMID 21146870, 23896426].
C6 is affected by 2,3,7,8-tetrachlorodibenzodioxine [PMID 19770486, 20106945, 21215274, 21724226]; 2,4-dibromophenyl 2,4,6-tribromophenyl ether [PMID 31675489]; 3-isobutyl-1-methyl-7H-xanthine [PMID 28628672]; 4,4'-sulfonyldiphenol [PMID 31601247]; Copper; Mercury [PMID 22030286]; O-methyleugenol [PMID 32234424]; Zinc deficiency; aflatoxin B1 [PMID 19770486, 20106945, 21641981, 23630614, 25378103, 27153756]; benzo[a]pyrene [PMID 19770486, 27901495, 32234424]; bisphenol A [PMID 28628672]; bisphenol F [PMID 28628672]; chlorpromazine [PMID 27344345]; cyclosporin A [PMID 20106945, 27989131]; dexamethasone [PMID 28628672]; doxorubicin [PMID 29803840]; fulvestrant [PMID 31601247]; indometacin [PMID 28628672]; nickel atom; olanzapine [PMID 25821032]; paracetamol [PMID 29067470, 29246445]; perfluorooctanoic acid [PMID 16221955, 19162173, 25868421]; propanal [PMID 26079696]; silicon dioxide [PMID 25895662]; sodium arsenite [PMID 29301061, 37682722].
C6 is affected by valproic acid [PMID 29154799].